ATP synthase subunit a (atpB, b3738, UniProt P0AB98); also called ATP synthase F0 sector subunit a, F-ATPase subunit 6

Organism: Escherichia coli K-12 MG1655
Location: Cell inner membrane; Multi-pass membrane protein
General function: Involved in hydrogen ion transmembrane transporter activity
Specific function: Key component of the proton channel; it plays a direct role in the translocation of protons across the membrane

Reactions:
Adenosine diphosphate + Phosphate + 4 Hydrogen ion + ADP <=> Water + 3 Hydrogen ion + Adenosine triphosphate

Pathways:
Oxidative phosphorylation (PW000919); purine nucleotides de novo biosynthesis (PW000910); purine nucleotides de novo biosynthesis 1435709748 (PW000960); purine nucleotides de novo biosynthesis 2 (PW002033)

Metabolites:
Adenosine triphosphate; ADP; Hydrogen ion; Phosphate; Water

Gene Ontology:
Component: macromolecular complex; protein complex; proton-transporting ATP synthase complex, coupling factor F(o); proton-transporting two-sector ATPase complex, proton-transporting domain
Function: cation transmembrane transporter activity; hydrogen ion transmembrane transporter activity; inorganic cation transmembrane transporter activity; ion transmembrane transporter activity; monovalent inorganic cation transmembrane transporter activity; substrate-specific transmembrane transporter activity; transmembrane transporter activity; transporter activity
Process: ATP biosynthetic process; ATP synthesis coupled proton transport; cellular nitrogen compound metabolic process; metabolic process; nitrogen compound metabolic process; nucleobase, nucleoside and nucleotide metabolic process; nucleobase, nucleoside, nucleotide and nucleic acid metabolic process; nucleoside phosphate metabolic process; nucleotide metabolic process; purine nucleoside triphosphate biosynthetic process; purine nucleotide biosynthetic process; purine nucleotide metabolic process; purine ribonucleoside triphosphate biosynthetic process

References:
PMID 2137094, PMID 9278503, PMID 7686882, PMID 2874137, PMID 2536742, PMID 15919996, PMID 6272190, PMID 16738553, PMID 6301339, PMID 6325392, PMID 6277311, PMID 2874136, PMID 2162353, PMID 6278247, PMID 6318052, PMID 10580496, PMID 9632683, PMID 1829729, PMID 6395859, PMID 8706824